A glycan

Properties:
  Composition: (LRha)4 (*)2

This glycan is (LRha)4 (*)2.
KEGG glycan G11245

Cross-references:
  GlyTouCan: G30691MZ
  JCGGDB: JCGG-STR017437

References:
  Zdorovenko EL et al. Structural heterogeneity in the lipopolysaccharides of Pseudomonas syringae with O-polysaccharide chains having different repeating units. Carbohydr Res 336:329-36 (2001) PMID:11728403
  Zdorovenko EL et al. Structure of the O polysaccharides and serological classification of Pseudomonas syringae pv. porri from genomospecies 4. Eur J Biochem 270:20-7 (2003) PMID:12492471
